Decrease, Global DNA methylation
Key event 1773, AOP-Wiki

Level of organisation: Molecular
Upstream events: Increase, DNA methyltransferase inhibition
Downstream events: Increase, Caspase transcription; Decrease, Heritable DNA methylation (F3)

Part of:
- DNA methyltransferase inhibition leading to population decline (1) (AOP 336, as key event)
- DNA methyltransferase inhibition leading to population decline (2) (AOP 337, as key event)
- DNA methyltransferase inhibition leading to transgenerational effects (1) (AOP 340, as key event)
- DNA methyltransferase inhibition leading to transgenerational effects (2) (AOP 341, as key event)